# UBE2N
Organism: Homo sapiens
Identifier: P61088
Protein name: Ubiquitin-conjugating enzyme E2 N

Regulation collected from pathway and interaction resources:
TRAF6 (TNF receptor-associated factor 6) activates UBE2N [BioGRID, DIP, HINT, HPRD, InnateDB, IntAct, Lit-BM-17, Wang; PMID 17327397, 29432170, 31074699, 19465916, 11057907, 15147900, 15327770, 17709375, 18617513, 18710948, 21113135, 23885119, 24610907, 27695001, 27918549, 28244869, 29537486, 30979779, 31578830, 31638574, 34490261, 34799425, 19549727, 25548215, 27173435, 27791197]
RNF8 (E3 ubiquitin-protein ligase RNF8) activates UBE2N [HINT, Lit-BM-17, SIGNOR; PMID 16215985, 18678647, 22589545, 22814251, 25909880, 26285145, 26903517, 27909234, 28244869, 29523790, 31048496, 31792955, 19549727, 20023648, 21911360, 23255131, 24732096]
OTUB1 (Ubiquitin thioesterase OTUB1) inhibits UBE2N [BioGRID, DIP, HINT, InnateDB, SIGNOR, SPIKE; PMID 35500217, 22367539, 19615732, 20725033, 22679021, 26752685, 27909234, 32049508, 24145445, 21763684, 21130715]
TRAF2 (TNF receptor-associated factor 2) activates UBE2N [HINT, SIGNOR; PMID 11057907, 20047764, 20577214, 22184250, 23007157, 23453969, 34117217, 18635759]
AURKA (Aurora kinase A) acts on UBE2N [BioGRID, HINT, HPRD, PhosphoPoint; PMID 17060341, 12881723]
RIPK2 (Receptor-interacting serine/threonine-protein kinase 2) acts on UBE2N [Macrophage; PMID 17947236, 8837778]
HSPB1 (Heat shock protein beta-1) activates UBE2N [SPIKE; PMID 18950704]
RPS27A+UBA1 complex activates UBE2N [SIGNOR; PMID 34199813]
RPS27A+UBA6 complex activates UBE2N [SIGNOR; PMID 34199813]
UBA1+UBA52 complex activates UBE2N [SIGNOR; PMID 34199813]
UBA1+UBB complex activates UBE2N [SIGNOR; PMID 34199813]
UBA1+UBC complex activates UBE2N [SIGNOR; PMID 34199813]
UBA52+UBA6 complex activates UBE2N [SIGNOR; PMID 34199813]
UBA6+UBB complex activates UBE2N [SIGNOR; PMID 34199813]
UBA6+UBC complex activates UBE2N [SIGNOR; PMID 34199813]
Signalling regulators without a cited paper, each activates UBE2N: MAP3K7, MAPKAPK5 [Wang]
hsa-miR-4516 targets the mRNA of UBE2N [ncRDeathDB; PMID 24610393]
Binding partners, no direction known: ARK2C [HINT, Lit-BM-17; PMID 26656854, 19690564]; BCL10 [HPRD, InnateDB; PMID 14695475]; BIRC2 [HINT, InnateDB; PMID 28244869, 29642013, 18570872]; BIRC3 [HINT, InnateDB, Lit-BM-17; PMID 16547522, 25260751, 28244869, 18570872, 19690564]; BRCA1 [HINT, Lit-BM-17; PMID 17873885, 19712108, 21965653]; CHFR [HINT, Lit-BM-17; PMID 23268447, 19549727]; HLTF [HINT, IntAct; PMID 18316726, 18719106, 22904075]; LRSAM1 [HINT, IntAct, Lit-BM-17; PMID 25260751, 28335037, 19549727, 19690564]; MARCHF7 [HINT, Lit-BM-17; PMID 18410486, 24905733, 19549727]; MIB1 [HINT, Lit-BM-17; PMID 21903422, 19690564]; MID1 [HINT, Lit-BM-17; PMID 21143188, 19549727]; MID2 [HINT, Lit-BM-17; PMID 21143188, 19690564]; PELI1 [HINT, InnateDB; PMID 21204785, 25260751, 36179399, 19734906]; RBCK1 [HINT, Lit-BM-17; PMID 25260751, 19549727]; RC3H2 [HINT, Lit-BM-17; PMID 26489670, 19549727]; RFWD3 [HINT, Lit-BM-17; PMID 25260751, 19549727]; RIPK1 [HINT, InnateDB; PMID 16547522, 18029035, 18570872, 19734906]; RNF103 [HINT, Lit-BM-17; PMID 16215985, 18615712, 19690564]; RNF11 [HINT, HPRD, IntAct, Lit-BM-17, SPIKE; PMID 18615712, 29537486, 15231748, 19549727, 19690564, 23751493]; RNF13 [HINT, Lit-BM-17; PMID 25260751, 19690564]; RNF152 [HINT, Lit-BM-17; PMID 25936802, 19690564]; RNF168 [HINT, SPIKE; PMID 19203578, 34623328, 18077395]; RNF182 [HINT, Lit-BM-17; PMID 25260751, 19690564]; RNF4 [HINT, Lit-BM-17; PMID 25260751, 26148049, 29642013]; STUB1 [HINT, InnateDB, IntAct; PMID 16307917, 17426036, 20146531, 21518764, 23695783, 25225294, 25260751, 26010904, 28757353, 32022419, 35107860, 36027913, 24145445]; TRIM11 [HINT, Lit-BM-17; PMID 21143188, 25260751, 27173435]; TRIM25 [HINT, Lit-BM-17; PMID 27425606, 31006531, 19549727]; TRIM32 [HINT, IntAct, Lit-BM-17; PMID 17994549, 21143188, 31123703, 19549727, 19690564, 27173435]; TRIM5 [HINT, InnateDB, Lit-BM-17; PMID 26212332, 30503508, 26101372, 19549727]; UBA1 [HINT, InnateDB; PMID 14517261, 25527291, 27182664, 29537486, 30097011, 31638574, 33619271, 35271311, 35355521, 36563856, 18570872, 19734906]
Binding partners, no direction known: UBB [HINT, HPRD; PMID 16129784, 26903517, 27425606, 29176576, 29496391]; UBC [BioGRID, HINT, Lit-BM-17; PMID 30420781, 32488130, 11504715, 12569095, 12847084, 12938929, 14517261, 17964296, 20613989, 22325355, 22367539, 23105008, 24361330, 26148049, 27182664, 29667579, 29950522, 30342007, 30884854, 31582740, 31634471, 31638574, 32398758, 33619271, 34642328, 36831384, 9644242, 17550899]; UBE2V2 [BioGRID, HINT, HPRD, InnateDB, IntAct, Lit-BM-17, SPIKE; PMID 11473255, 21114314, 11460167, 11473244, 11504715, 12569095, 12834344, 12847084, 14517261, 15147900, 15749714, 16112642, 16129784, 16215985, 17964296, 18316726, 18678647, 22589545, 22679021, 25423605, 25909880, 26148049, 31638574, 32659264, 33619271, 33961781, 36142504, 16122702, 24145445, 26101372, 19549727, 27173435, 17145710]; ZNRF1 [HINT, IntAct, Lit-BM-17; PMID 22797923, 29626159, 33961781, 19549727, 19690564, 27173435]; ZNRF2 [HINT, Lit-BM-17; PMID 16215985, 18615712, 22797923, 32265276, 19690564, 27173435]

Intercellular roles and location: intracellular
SIGNOR pathways: NF-KB Canonical
NetPath pathways: Interleukin-1 (IL-1)